Pathway: glycogen biosynthesis
Organism: Bacillus cytotoxicus (strain DSM 22905 / CIP 110041 / 391-98 / NVH 391-98)

Class: Glycan biosynthesis

Member: Glycogen synthase, gene glgA (Bcer98_3501), UniProt A7GU98, EC 2.4.1.21
  [(1->4)-alpha-D-glucosyl](n) + ADP-alpha-D-glucose = [(1->4)-alpha-D-glucosyl](n+1) + ADP + H(+) [RHEA:18189]
  Function: Synthesizes alpha-1,4-glucan chains using ADP-glucose.
  Evidence for the pathway: by sequence model
Member: 1,4-alpha-glucan branching enzyme GlgB, gene glgB (Bcer98_3504), UniProt A7GUA1, EC 2.4.1.18
  Transfers a segment of a (1->4)-alpha-D-glucan chain to a primary hydroxy group in a similar glucan chain.
  Evidence for the pathway: by sequence model
Member: Glucose-1-phosphate adenylyltransferase, gene glgC (Bcer98_3503), UniProt A7GUA0, EC 2.7.7.27
  alpha-D-glucose 1-phosphate + ATP + H(+) = ADP-alpha-D-glucose + diphosphate [RHEA:12120]
  Function: Involved in the biosynthesis of ADP-glucose, a building block required for the elongation reactions to produce glycogen. Catalyzes the reaction between ATP and alpha-D-glucose 1-phosphate (G1P) to produce pyrophosphate and ADP-Glc.
  Evidence for the pathway: by sequence model
